WNT signaling pathway
Organism: Drosophila melanogaster
Source: FlyPhoneDB2

Ligand -> receptor pairs (+ joins subunits):
wg -> arr (high rank; annotation)
Wnt10 -> arr (high rank; annotation)
Wnt2 -> arr (high rank; annotation)
Wnt4 -> arr (high rank; annotation)
Wnt5 -> arr (high rank; annotation)
Wnt6 -> arr (high rank; annotation)
dlp -> dally (high rank; annotation)
dpp -> dally (high rank; annotation)
hh -> dally (high rank; annotation)
upd1 -> dally (high rank; annotation)
wg -> dally (high rank; annotation)
hh -> dlp (high rank; annotation)
wg -> dlp (high rank; annotation)
wg -> fz (high rank; annotation)
Wnt10 -> fz (high rank; annotation)
Wnt2 -> fz (high rank; annotation)
Wnt4 -> fz (high rank; annotation)
Wnt5 -> fz (high rank; annotation)
Wnt6 -> fz (high rank; annotation)
wg -> fz2 (high rank; annotation)
Wnt10 -> fz2 (high rank; annotation)
Wnt2 -> fz2 (high rank; annotation)
Wnt4 -> fz2 (high rank; annotation)
Wnt5 -> fz2 (high rank; annotation)
Wnt6 -> fz2 (high rank; annotation)
wg -> fz3 (high rank; annotation)
Wnt10 -> fz3 (high rank; annotation)
Wnt2 -> fz3 (high rank; annotation)
Wnt4 -> fz3 (high rank; annotation)
Wnt5 -> fz3 (high rank; annotation)
Wnt6 -> fz3 (high rank; annotation)
wg -> fz4 (high rank; annotation)
Wnt10 -> fz4 (high rank; annotation)
Wnt2 -> fz4 (high rank; annotation)
Wnt4 -> fz4 (high rank; annotation)
Wnt5 -> fz4 (high rank; annotation)
Wnt6 -> fz4 (high rank; annotation)
wntD -> fz4 (high rank; annotation)

Ligand-side genes: Wnt10; Wnt2 (Protein Wnt-2); Wnt4 (Protein Wnt-4); Wnt5 (Protein Wnt-5); Wnt6; dlp; dpp (Protein decapentaplegic); hh (Protein hedgehog); upd1; wg (Protein wingless); wntD (Wnt inhibitor of Dorsal protein)
Receptor genes: arr; dally (Division abnormally delayed protein); dlp; fz (Frizzled); fz2 (Frizzled-2); fz3 (Frizzled-3); fz4 (Frizzled-4)